Organism: Mus musculus
Source: CORUM 5.0

Subunits:
Jaml
Pik3cd
Pik3r2

Complex: Jaml-Pik3cd-Pik3r2 complex